Left side:
- (2E,5Z,8Z,11Z,14Z)-eicosatetraenoyl-CoA [(2E,5Z,8Z,11Z,14Z)-icosapentaenoyl-CoA(4−)]: CHEBI:233774; formula C41H60N7O17P3S, charge -4; SMILES CCCCC/C=C\C/C=C\C/C=C\C/C=C\C/C=C/C(=O)SCCNC(=O)CCNC(=O)[C@H](O)C(C)(C)COP(=O)([O-])OP(=O)([O-])OC[C@H]1O[C@@H](n2cnc3c(N)ncnc32)[C@H](O)[C@@H]1OP(=O)([O-])[O-]
Right side:
- (3E,5Z,8Z,11Z,14Z)-eicosapentaenoyl-CoA [(3E,5Z,8Z,11Z,14Z)-icosapentaenoyl-CoA(4−)]: CHEBI:85090; formula C41H60N7O17P3S, charge -4; SMILES CCCCC/C=C\C/C=C\C/C=C\C/C=C\C=C\CC(=O)SCCNC(=O)CCNC(=O)[C@H](O)C(C)(C)COP(=O)([O-])OP(=O)([O-])OC[C@H]1O[C@@H](n2cnc3c(N)ncnc32)[C@H](O)[C@@H]1OP(=O)([O-])[O-]
Reaction SMILES (left to right): CCCCC/C=C\C/C=C\C/C=C\C/C=C\C/C=C/C(=O)SCCNC(=O)CCNC(=O)[C@H](O)C(C)(C)COP(=O)([O-])OP(=O)([O-])OC[C@H]1O[C@@H](N2C=NC3=C2N=CN=C3N)[C@H](O)[C@@H]1OP(=O)([O-])[O-]>>CCCCC/C=C\C/C=C\C/C=C\C/C=C\C=C\CC(=O)SCCNC(=O)CCNC(=O)[C@H](O)C(C)(C)COP(=O)([O-])OP(=O)([O-])OC[C@H]1O[C@@H](N2C=NC3=C2N=CN=C3N)[C@H](O)[C@@H]1OP(=O)([O-])[O-]
Status: preliminary, chemically balanced.

Literature: PMID:10760462, PMID:35951481

These participants make up RHEA:84503: (2E,5Z,8Z,11Z,14Z)-eicosatetraenoyl-CoA = (3E,5Z,8Z,11Z,14Z)-eicosapentaenoyl-CoA
Comment: Inferred from experimental evidence in parent RHEA:45228.
Specific form of: a (3E)-enoyl-CoA = a 4-saturated (2E)-enoyl-CoA (RHEA:45228)
